Reaction: cis-19-cis-39-C56oyl-ACP (MNXM10974) + S-adenosyl-L-methionine (MNXM1363767) + H2O (WATER) = S-adenosyl-L-homocysteine (MNXM1102167) + cis-39-C57oyl-ACP (MNXM8428)
Not balanced or not checked.
Compounds:
- cis-19-cis-39-C56oyl-ACP (MNXM10974; seedM:cpd16917)
- S-adenosyl-L-methionine (MNXM1363767; chebi:59789), C15H23N6O5S, charge 1, SMILES C[S+](CC[C@H]([NH3+])C(=O)[O-])C[C@H]1O[C@@H](N2C=NC3=C2N=CN=C3N)[C@H](O)[C@@H]1O
- H2O (WATER; mnx:WATER), H2O, charge 0, SMILES [H]O[H]
- S-adenosyl-L-homocysteine (MNXM1102167; chebi:57856), C14H20N6O5S, charge 0, SMILES NC1=NC=NC2=C1N=CN2[C@@H]1O[C@H](CSCC[C@H]([NH3+])C(=O)[O-])[C@@H](O)[C@H]1O
- cis-39-C57oyl-ACP (MNXM8428; seedM:cpd16931)

The same reaction in each source database:
- ModelSEED: H2O + S-Adenosyl-L-methionine + cis-19-cis-39-C56oyl-ACP = S-Adenosyl-homocysteine + H+ + cis-39-C57oyl-ACP

Names: keto-ylation-1-for-keto-meroacid-1; KET1KMER1

Source identifiers: ModelSEED rxn13481
MetaNetX MNXR137523
